# Diacylglycerol kinase (dgkA, PA3603); also called DAGK, Diglyceride kinase, DGK

Organism: Pseudomonas aeruginosa PAO1
Location: Cell inner membrane; Multi-pass membrane protein
General function: Involved in diacylglycerol kinase activity
Specific function: Recycling of diacylglycerol produced during the turnover of membrane phospholipid

## Reactions
Adenosine triphosphate + 1,2-Diacyl-sn-glycerol <=> ADP + PA(16:0/16:0)
Adenosine triphosphate + 1,2-diacylglycerol => ADP + 1,2-diacyl-sn-glycerol 3-phosphate
CTP + DIACYLGLYCEROL => CDP + L-PHOSPHATIDATE + Hydrogen ion

## Metabolites
1,2-Diacyl-sn-glycerol (didodecanoyl, n-C12:0); 1,2-Diacyl-sn-glycerol (dihexadec-9-enoyl, n-C16:1); 1,2-Diacyl-sn-glycerol (dihexadecanoyl, n-C16:0); 1,2-Diacyl-sn-glycerol (dioctadec-11-enoyl, n-C18:1); 1,2-Diacyl-sn-glycerol (ditetradec-7-enoyl, n-C14:1); 1,2-Diacyl-sn-glycerol (ditetradecanoyl, n-C14:0); 1,2-Dioctadecanoyl-sn-glycerol; Adenosine triphosphate; ADP; DG(10:0/10:0/0:0); DG(10:0/12:0/0:0); DG(10:0/14:0/0:0); DG(10:0/15:0/0:0); DG(10:0/16:0/0:0); DG(10:0/16:1(9Z)/0:0); DG(10:0/18:0/0:0); DG(10:0/18:1(9Z)/0:0); DG(10:0/19:1(9Z)/0:0); DG(12:0/10:0/0:0); DG(12:0/12:0/0:0); DG(12:0/14:0/0:0); DG(12:0/15:0/0:0); DG(12:0/16:0/0:0); DG(12:0/16:1(9Z)/0:0); DG(12:0/18:0/0:0); DG(12:0/18:1(9Z)/0:0); DG(12:0/19:1(9Z)/0:0); DG(14:0/10:0/0:0); DG(14:0/12:0/0:0); DG(14:0/14:0/0:0); DG(14:0/15:0/0:0); DG(14:0/16:0/0:0); DG(14:0/16:1(9Z)/0:0); DG(14:0/18:0/0:0); DG(14:0/18:1(9Z)/0:0); DG(14:0/19:1(9Z)/0:0); DG(15:0/10:0/0:0); DG(15:0/12:0/0:0); DG(15:0/14:0/0:0); DG(15:0/15:0/0:0); DG(15:0/16:0/0:0); DG(15:0/16:1(9Z)/0:0); DG(15:0/18:0/0:0); DG(15:0/18:1(9Z)/0:0); DG(15:0/19:1(9Z)/0:0); DG(16:0/10:0/0:0); DG(16:0/12:0/0:0); DG(16:0/14:0/0:0); DG(16:0/15:0/0:0); DG(16:0/16:0/0:0); DG(16:0/16:1(9Z)/0:0); DG(16:0/18:0/0:0); DG(16:0/18:1(9Z)/0:0); DG(16:0/19:1(9Z)/0:0); DG(16:1(9Z)/10:0/0:0); DG(16:1(9Z)/12:0/0:0); DG(16:1(9Z)/14:0/0:0); DG(16:1(9Z)/15:0/0:0); DG(16:1(9Z)/16:0/0:0); DG(16:1(9Z)/16:1(9Z)/0:0); DG(16:1(9Z)/18:0/0:0); DG(16:1(9Z)/18:1(9Z)/0:0); DG(16:1(9Z)/19:1(9Z)/0:0); DG(18:0/10:0/0:0); DG(18:0/14:0/0:0); DG(18:0/15:0/0:0); DG(18:0/16:0/0:0); DG(18:0/16:1(9Z)/0:0); DG(18:0/18:0/0:0); DG(18:0/18:1(9Z)/0:0); DG(18:0/19:1(9Z)/0:0); DG(18:1(9Z)/10:0/0:0); DG(18:1(9Z)/12:0/0:0); DG(18:1(9Z)/14:0/0:0); DG(18:1(9Z)/15:0/0:0); DG(18:1(9Z)/16:0/0:0); DG(18:1(9Z)/16:1(9Z)/0:0); DG(18:1(9Z)/18:0/0:0); DG(18:1(9Z)/18:1(9Z)/0:0); DG(18:1(9Z)/19:1(9Z)/0:0); DG(19:1(9Z)/10:0/0:0); DG(19:1(9Z)/12:0/0:0); DG(19:1(9Z)/14:0/0:0); DG(19:1(9Z)/15:0/0:0); DG(19:1(9Z)/16:0/0:0); DG(19:1(9Z)/16:1(9Z)/0:0); DG(19:1(9Z)/18:0/0:0); DG(19:1(9Z)/18:1(9Z)/0:0); DG(19:1(9Z)/19:1(9Z)/0:0); Hydrogen ion; PA(16:0/16:0)

## Gene Ontology
Component: cell part; membrane
Function: catalytic activity; diacylglycerol kinase activity; kinase activity; transferase activity; transferase activity, transferring phosphorus-containing groups
Process: metabolic process; organophosphate metabolic process; phospholipid biosynthetic process; phospholipid metabolic process